The Squaramide-based Anionophore (SbA) Family (TC 1.D.197)
==========================================================

Transporter Classification Database family. Class 1: Channels/Pores; subclass 1.D: Non-Ribosomally Synthesized Channels.

The Squaramide-based Anionophore (SbA) Family A family of squaramide-based anionophores (L1-L8) has been synthesised and characterized to investigate the effect of indolyl substituents on their anion binding and transmembrane transport properties. L1, L2, L6, and L8, bearing a 7-indolyl/indol-7-yl moiety as the substituent, were found to be the most efficient of the series in binding chloride with high stability constants. L1, L6, and L8 were also found to be the most potent anionophores of the series, able to mediate transmembrane anion transport. In particular, L6, bearing the 3,5-bis(trifluoromethyl)phenyl group, was found to be the most active transporter, and its efficiency as an anionophore/anion transporter was favourably compared with that of their symmetrically-substituted squaramide analogues L9 and L10, previously reported in the literature (Picci et al. 2022).